Flowchart of patient inclusion and study design
NLRP3 Inflammasome Activation Modulates Neutrophil Extracellular Trap Formation and Aggravates Airway Inflammation in Bronchiectasis. Zhao-ming Chen, et al. Research (Wash D C). 2025 Oct 17;8(NA). PMC12696696, F1

Flowchart of patient inclusion and study design. (A) Flowchart of patient inclusion. (B) Study design. Sputum samples were collected from patients, and the supernatants were analyzed for IL-1β using multiplex immunoassay kits. The presence of the cellular protein caspase-1 was determined via Western blot analysis. Neutrophils were isolated from the patients’ blood, and Western blotting was used to detect inflammasome markers, whereas flow cytometry was used to identify neutrophil surface markers. Additionally, ELISA and fluorescence assays were conducted to detect neutrophil extracellular traps (NETs). Bronchial epithelial cells were obtained from the bronchial tissues of patients with bronchiectasis and cultured using the air–liquid interface method. Western blotting and quantitative PCR were then used to identify inflammasome and chemokine markers. Pathological and fluorescence assays were applied to evaluate airway epithelial damage, and transcriptomic analysis was performed to identify alterations in associated pathways
